3 reactions in ModelSEED biochemistry, ordered through shared intermediates.

1. NADPH + O2 + H+ + Griseophenone C => 2 H2O + NADP + desmethyl-dehydro-dechlorogriseofulvin
  desmethyl-dehydro-dechlorogriseofulvin synthase, rxn43008
2. S-Adenosyl-L-methionine + desmethyl-dehydro-dechlorogriseofulvin <=> S-Adenosyl-homocysteine + H+ + dechloro-dehydrogriseofulvin
  unnamed reaction, rxn41187
3. NADPH + H+ + dechloro-dehydrogriseofulvin <=> NADP + dechlorogriseofulvin
  dechloro-dehydrogriseofulvin dehydrogenase, rxn47489; dG'0 1.3 +/- 0.7 kcal/mol (eQuilibrator)

These steps belong to the MetaCyc pathway dechlorogriseofulvin biosynthesis.
Classes: Polyketide Biosynthesis; Antibiotic Biosynthesis; Secondary Metabolite Biosynthesis